Organism: Saccharomyces cerevisiae S288C
Location: Membrane; Multi-pass membrane protein
General function: Involved in transport
Specific function: General amino acid permease with broad substrate specificity. Can also transport carnitine

## Metabolites
Spermidine; (R)-Carnitine; hydron

## Gene Ontology
Component: intrinsic to membrane; integral to membrane; cell part; membrane; membrane part
Function: transporter activity; transmembrane transporter activity; active transmembrane transporter activity; amine transmembrane transporter activity; amino acid transmembrane transporter activity
Process: amine transport; amino acid transport; transmembrane transport; establishment of localization; transport

## References
PMID 8091856, PMID 7813418, PMID 7954890, PMID 10545096, PMID 12132580, PMID 16847258

Protein: General amino acid permease AGP2 (AGP2, YBR132C, UniProt P38090)